Curated chemical-gene interactions, Comparative Toxicogenomics Database (part 3 of 9)
Organism: Homo sapiens

- [Buthionine Sulfoximine results in decreased abundance of the compound] which affects the localization of NFE2L2 protein (PMID 21971136)
- [the compound deficiency results in increased abundance of Reactive Oxygen Species] which results in increased activity of NFE2L2 protein (PMID 21728338)
- the compound inhibits the reaction [3-O-caffeoyl-1-methylquinic acid affects the localization of NFE2L2 protein] (PMID 16631525)
- the compound inhibits the reaction [Air Pollutants results in increased expression of NFE2L2 protein] (PMID 23649983)
- NFE2L2 gene mutant form results in decreased abundance of the compound (PMID 19608619)
- NFE2L2 promotes the reaction [Chalcone analog results in increased abundance of the compound] (PMID 31299238)
- NFE2L2 protein affects the abundance of the compound (PMID 20124447)
- NFE2L2 protein affects the reaction [Silver results in increased abundance of the compound] (PMID 22546375)
- the compound inhibits the reaction [Curcumin inhibits the reaction [TNF protein results in increased activity of NFKB1 protein]] (PMID 16219905)
- the compound inhibits the reaction [Curcumin inhibits the reaction [TNF protein results in increased activity of [NFKB1 protein binds to RELA protein]]] (PMID 17640567)
- the compound inhibits the reaction [Hydrogen Peroxide results in decreased expression of NLGN3 mRNA] (PMID 27624276)
- the compound inhibits the reaction [Hydrogen Peroxide results in increased methylation of NLGN3 promoter] (PMID 27624276)
- the compound inhibits the reaction [Particulate Matter results in decreased expression of NLGN3 mRNA] (PMID 27624276)
- the compound inhibits the reaction [Particulate Matter results in decreased expression of NLGN3 protein] (PMID 27624276)
- the compound inhibits the reaction [Particulate Matter results in increased methylation of NLGN3 promoter] (PMID 27624276)
- NNMT protein results in increased abundance of the compound (PMID 31909875)
- the compound inhibits the reaction [Curcumin inhibits the reaction [TNF protein results in increased expression of NOS2 protein]] (PMID 17640567)
- 2-(2-amino-3-methoxyphenyl)-4H-1-benzopyran-4-one inhibits the reaction [[Buthionine Sulfoximine results in decreased abundance of the compound] which results in increased expression of NQO1 mRNA] (PMID 21971136)
- [Buthionine Sulfoximine results in decreased abundance of the compound] which results in increased expression of NQO1 mRNA (PMID 21971136)
- NQO1 protein inhibits the reaction [2,6-Dichloroindophenol results in decreased abundance of the compound] (PMID 21034357)
- NQO1 protein polymorphism promotes the reaction [2,6-Dichloroindophenol results in decreased abundance of the compound] (PMID 21034357)
- TNF protein inhibits the reaction [[Buthionine Sulfoximine results in decreased abundance of the compound] which results in increased expression of NQO1 mRNA] (PMID 21971136)
- the compound inhibits the reaction [NR4A1 protein affects the cleavage of PARP1 protein] (PMID 24515801)
- the compound inhibits the reaction [NR4A1 protein affects the expression of SESN2 protein] (PMID 26035713)
- the compound inhibits the reaction [NR4A1 protein affects the expression of XBP1 protein alternative form] (PMID 24515801)
- the compound inhibits the reaction [Hydrogen Peroxide results in decreased expression of NRXN1 mRNA] (PMID 27624276)
- the compound inhibits the reaction [Hydrogen Peroxide results in increased methylation of NRXN1 promoter] (PMID 27624276)
- the compound inhibits the reaction [Particulate Matter results in decreased expression of NRXN1 mRNA] (PMID 27624276)
- the compound inhibits the reaction [Particulate Matter results in decreased expression of NRXN1 protein] (PMID 27624276)
- the compound inhibits the reaction [Particulate Matter results in increased methylation of NRXN1 promoter] (PMID 27624276)
- PARK7 protein results in increased abundance of the compound (PMID 18331584)
- the compound deficiency promotes the reaction [antimony trioxide results in increased cleavage of PARP1 protein] (PMID 16112521)
- the compound inhibits the reaction [1,1-bis(3'-indolyl)-1-(4-hydroxyphenyl)methane results in increased cleavage of PARP1 protein] (PMID 24515801)
- the compound inhibits the reaction [2'-benzoyloxycinnamaldehyde results in increased cleavage of PARP1 protein] (PMID 14660655)
- the compound inhibits the reaction [3-oxo-29-noroleana-1,9(11),12-trien-2,20-dicarbonitrile results in increased cleavage of PARP1 protein] (PMID 24036456)
- the compound inhibits the reaction [N-methylisoindigotin results in increased cleavage of PARP1 protein] (PMID 26887594)
- PDGFRB protein results in increased abundance of the compound (PMID 29857117)
- the compound inhibits the reaction [Curcumin results in increased phosphorylation of PDK1 protein] (PMID 17171638)
- the compound inhibits the reaction [Ivermectin results in decreased expression of PFKM protein] (PMID 34904774)
- PON1 protein inhibits the reaction [Carbon Tetrachloride results in decreased abundance of the compound] (PMID 20079818)
- PON3 protein inhibits the reaction [Carbon Tetrachloride results in decreased abundance of the compound] (PMID 20079818)
- [frenolicin B results in decreased activity of PRDX1 protein] which results in decreased abundance of the compound (PMID 30661989)
- the compound inhibits the reaction [benzyloxycarbonylleucyl-leucyl-leucine aldehyde results in increased phosphorylation of PRKCD protein] (PMID 15707588)
- the compound inhibits the reaction [Curcumin results in increased phosphorylation of PRKCD protein] (PMID 17171638)
- the compound inhibits the reaction [Doxorubicin results in decreased expression of PROCR protein] (PMID 17172434)
- the compound inhibits the reaction [Curcumin inhibits the reaction [TNF protein results in increased expression of PTGS2 protein]] (PMID 17640567)
- PTMA protein alternative form results in increased abundance of the compound (PMID 19442654)
- the compound inhibits the reaction [quinone results in decreased activity of PTPN2 protein] (PMID 31248982)
- the compound inhibits the reaction [Doxorubicin results in decreased phosphorylation of RB1 protein] (PMID 22927544)
- the compound inhibits the reaction [Levamisole results in decreased expression of RB1 protein] (PMID 11139434)
- [Buthionine Sulfoximine results in decreased abundance of the compound] inhibits the reaction [cinnamaldehyde results in increased glutathionylation of RELA protein] (PMID 20351055)
- [cinnamaldehyde results in increased abundance of the compound] which results in increased glutathionylation of RELA protein (PMID 20351055)
- [the compound co-treated with Hydrogen Peroxide] inhibits the reaction [TNF protein affects the localization of RELA protein] (PMID 20351055)
- [the compound co-treated with Hydrogen Peroxide] results in increased glutathionylation of RELA protein (PMID 20351055)
- the compound inhibits the reaction [Curcumin inhibits the reaction [TNF protein results in increased activity of RELA protein]] (PMID 16219905)
- RFK protein results in increased abundance of the compound (PMID 21308351)
- [Buthionine Sulfoximine results in decreased abundance of the compound] inhibits the reaction [TNF protein results in increased expression of SELE mRNA] (PMID 21971136)
- [Buthionine Sulfoximine results in decreased abundance of the compound] which results in decreased expression of SELENOW mRNA (PMID 15823556)
- the compound deficiency promotes the reaction [Methylmercury Compounds results in decreased expression of SELENOW mRNA] (PMID 15823556)
- the compound inhibits the reaction [1,1-bis(3'-indolyl)-1-(4-hydroxyphenyl)methane results in increased expression of SESN2 protein] (PMID 26035713)
- the compound inhibits the reaction [p-carboxymethylphenyl 1,1-bis(3'-indolyl)-1-(p-carboxymethylphenyl)methane results in increased expression of SESN2 protein] (PMID 26035713)
- [Palmitic Acid co-treated with Glucose] promotes the reaction [the compound binds to SIRT1 protein] (PMID 24451382)
- SLC22A6 protein results in increased susceptibility to [mercuric oxide co-treated with the compound] (PMID 12606766)
- the compound inhibits the reaction [Mercuric Chloride results in decreased activity of SLC25A20 protein] (PMID 25849418)
- the compound inhibits the reaction [methylmercuric chloride results in decreased activity of SLC25A20 protein] (PMID 25849418)
- [Buthionine Sulfoximine results in decreased abundance of the compound] inhibits the reaction [SLC31A1 protein results in increased import of Copper] (PMID 23426973)
- [SLC39A2 protein co-treated with zinc chloride] results in increased abundance of the compound (PMID 18385089)
- [[Bilirubin results in increased activity of [SLC7A11 protein co-treated with SLC3A2 protein]] which results in increased uptake of Cystine] which results in increased abundance of the compound (PMID 22216172)
- [[[Bilirubin results in increased activity of [SLC7A11 protein co-treated with SLC3A2 protein]] which results in increased uptake of Cystine] which results in increased abundance of the compound] which results in decreased susceptibility to Hydrogen Peroxide (PMID 22216172)
- SLCO1B1 protein results in increased import of the compound analog (PMID 16479312)
- Dopamine inhibits the reaction [SNCA protein results in decreased abundance of the compound] (PMID 27026137)
- ferrous sulfate inhibits the reaction [SNCA protein results in decreased abundance of the compound] (PMID 27424009)
- geraniol inhibits the reaction [SNCA protein results in decreased abundance of the compound] (PMID 27026137)
- SNCA protein results in decreased abundance of the compound (PMID 27026137, 27424009)
- the compound promotes the reaction [Eugenol results in decreased expression of SOD1 mRNA] (PMID 16101137)
- the compound promotes the reaction [SOD1 protein binds to Oligodeoxyribonucleotides] (PMID 31162603)
- the compound results in increased reduction of and results in decreased activity of SOD1 protein (PMID 22867017)
- [the compound results in increased reduction of SOD1 protein] promotes the reaction [Hydrogen Peroxide results in increased oxidation of SOD1 protein modified form] (PMID 22867017)
- [the compound results in increased reduction of SOD1 protein] which results in increased susceptibility to Hydrogen Peroxide (PMID 22867017)
- the compound affects the reaction [SOD2 protein results in decreased susceptibility to Doxorubicin] (PMID 18594523)
- the compound affects the reaction [SOD2 protein results in decreased susceptibility to Paclitaxel] (PMID 18594523)
- the compound promotes the reaction [Eugenol results in decreased expression of SOD2 mRNA] (PMID 16101137)
- SOD2 protein results in increased abundance of the compound (PMID 15130278)
- the compound inhibits the reaction [Hydrogen Peroxide results in decreased expression of SP1 protein] (PMID 20435036)
- the compound inhibits the reaction [Hydrogen Peroxide results in decreased expression of SP3 protein] (PMID 20435036)
- the compound inhibits the reaction [Hydrogen Peroxide results in decreased expression of SP4 protein] (PMID 20435036)
- the compound inhibits the reaction [Doxorubicin results in increased degradation of SQSTM1 protein] (PMID 22927544)
- the compound inhibits the reaction [Ivermectin results in decreased expression of SQSTM1 protein] (PMID 34904774)
- the compound inhibits the reaction [Particulate Matter results in decreased expression of SYN1 mRNA] (PMID 28153600)
- the compound inhibits the reaction [Particulate Matter results in decreased expression of SYN1 protein] (PMID 27624276)
- the compound inhibits the reaction [Camptothecin results in increased expression of TERT protein] (PMID 30851366)
- the compound inhibits the reaction [Particulate Matter results in increased expression of TET1 mRNA] (PMID 28153600)
- TGFB1 protein results in decreased abundance of the compound (PMID 34769192)
- 2-(2-amino-3-methoxyphenyl)-4H-1-benzopyran-4-one inhibits the reaction [[Buthionine Sulfoximine results in decreased abundance of the compound] which results in decreased susceptibility to TNF protein] (PMID 21971136)
- Acetylcysteine inhibits the reaction [TNF protein results in decreased abundance of the compound] (PMID 9535218)
- [Buthionine Sulfoximine results in decreased abundance of the compound] inhibits the reaction [TNF protein results in increased expression of VCAM1 mRNA] (PMID 21971136)
- [[Buthionine Sulfoximine results in decreased abundance of the compound] which co-treated with arsenite] inhibits the reaction [TNF protein results in increased expression of VCAM1 protein] (PMID 16271621)
- [Buthionine Sulfoximine results in decreased abundance of the compound] which results in decreased susceptibility to TNF protein (PMID 21971136)
- cyanidin-3-O-beta-glucopyranoside inhibits the reaction [TNF protein results in decreased abundance of the compound] (PMID 27793764)
- the compound inhibits the reaction [Thimerosal inhibits the reaction [Lipopolysaccharides results in increased secretion of TNF protein]] (PMID 17079650)
- TNF protein results in decreased abundance of the compound (PMID 27793764, 9535218)
- TNF protein results in increased abundance of the compound (PMID 10802230)
- the compound inhibits the reaction [Rosiglitazone results in increased expression of TNFRSF10B protein] (PMID 18164688)
- the compound inhibits the reaction [Cadmium Chloride results in decreased activity of TOP2A protein] (PMID 21497582)
- [Buthionine Sulfoximine results in decreased abundance of the compound] inhibits the reaction [Benzo(a)pyrene results in increased activity of TP53 protein] (PMID 12807757)
- Dithiothreitol inhibits the reaction [the compound results in increased glutathionylation of TP53 protein] (PMID 17555331)
- the compound inhibits the reaction [diallyl disulfide results in increased expression of TP53 protein] (PMID 19202565)
- the compound inhibits the reaction [Doxorubicin results in increased expression of TP53 protein] (PMID 22927544)
- TP53 protein results in decreased abundance of the compound (PMID 12967322)
- Arsenic Trioxide promotes the reaction [the compound results in decreased activity of TPO protein] (PMID 25595679)
- the compound promotes the reaction [Arsenic Trioxide results in decreased activity of TPO protein] (PMID 25595679)
- the compound inhibits the reaction [agathic acid results in increased activity of TRPA1 protein] (PMID 23541125)
- the compound inhibits the reaction [Particulate Matter results in increased activity of TRPA1 protein] (PMID 23541125)
- the compound inhibits the reaction [phenalen-1-one results in increased activity of TRPA1 protein] (PMID 30945539)
- the compound inhibits the reaction [Particulate Matter results in decreased expression of TUBB3 mRNA] (PMID 28153600)
- the compound inhibits the reaction [TYR protein results in increased oxidation of caffeic acid phenethyl ester] (PMID 20685355)
- the compound inhibits the reaction [[TYR protein results in increased oxidation of caffeic acid phenethyl ester] which results in increased oxidation of Ascorbic Acid] (PMID 20685355)
- the compound inhibits the reaction [[TYR protein results in increased oxidation of caffeic acid phenethyl ester] which results in increased oxidation of NAD] (PMID 20685355)
- [TYR protein affects the susceptibility to caffeic acid phenethyl ester] which affects the abundance of the compound (PMID 20685355)
- [TYR protein results in increased oxidation of 3,4-dihydroxyphenylpropionic acid] which results in decreased abundance of the compound (PMID 20685355)
- [TYR protein results in increased oxidation of 3-phenylpropionic acid] which results in decreased abundance of the compound (PMID 20685355)
- [TYR protein results in increased oxidation of caffeic acid] which results in decreased abundance of the compound (PMID 20685355)
- [TYR protein results in increased oxidation of Chlorogenic Acid] which results in decreased abundance of the compound (PMID 20685355)
- [TYR protein results in increased oxidation of cinnamic acid] which results in decreased abundance of the compound (PMID 20685355)
- [TYR protein results in increased oxidation of ferulic acid] which results in decreased abundance of the compound (PMID 20685355)
- [TYR protein results in increased oxidation of p-coumaric acid] which results in decreased abundance of the compound (PMID 20685355)
- the compound inhibits the reaction [1,2-naphthoquinone results in increased metabolism of and results in decreased activity of UCHL1 protein] (PMID 24582816)
- the compound inhibits the reaction [sodium arsenite results in increased expression of VEGFA mRNA] (PMID 11641398)
- the compound inhibits the reaction [1,1-bis(3'-indolyl)-1-(4-hydroxyphenyl)methane results in increased expression of XBP1 protein alternative form] (PMID 24515801)
- the compound inhibits the reaction [Thimerosal results in decreased expression of XIAP protein] (PMID 12140745)

Effects on cell and tissue processes:
- the compound inhibits the reaction [Smoke analog affects actin cytoskeleton organization], in Endothelial Cells, Cell Line (PMID 25758670)
- [sodium arsenite affects amino acid metabolic process] which results in increased abundance of the compound, in Hep G2 Cells (PMID 38734222)
- Curcumin inhibits the reaction [[quinocetone results in decreased antioxidant activity] which results in decreased abundance of the compound], in Hepatocytes (PMID 25996037)
- [quinocetone results in decreased antioxidant activity] which results in decreased abundance of the compound, in Hepatocytes (PMID 25996037)
- [Arsenic Trioxide results in increased apoptotic process] which results in decreased abundance of the compound, in U937 Cells (PMID 11304686)
- [Cystathionine inhibits the reaction [Docosahexaenoic Acids results in increased transport of the compound]] which results in decreased apoptotic process, in Pancreas, Cell Line, Tumor (PMID 16201853)
- the compound affects apoptotic process, in Lymphoid Tissue, Cell Line, Tumor (PMID 16870155)
- the compound affects the reaction [FAS protein affects apoptotic process], in Cells, Cultured, Th1 Cells (PMID 9247148)
- the compound inhibits the reaction [1-(2-cyano-3,12-dioxooleana-1,9-dien-28-oyl) imidazole results in increased apoptotic process], in Cell Line, Tumor, Pancreas (PMID 16118208)
- the compound inhibits the reaction [3-oxo-29-noroleana-1,9(11),12-trien-2,20-dicarbonitrile results in increased apoptotic process], in Liver, Cell Line, Tumor (PMID 24036456)
- the compound inhibits the reaction [7-ketocholesterol results in increased apoptotic process], in Monocytes, U937 Cells (PMID 10754270)
- the compound inhibits the reaction [Arsenic Trioxide results in increased apoptotic process], in B-Lymphocytes, Cell Line, Tumor (PMID 17203211)
- the compound inhibits the reaction [Bortezomib results in increased apoptotic process], in Killer Cells, Natural (PMID 19229052)
- the compound inhibits the reaction [chloroacetaldehyde results in increased apoptotic process], in Kidney Tubules, Proximal, Cell Line (PMID 16267686)
- the compound inhibits the reaction [Citalopram results in increased apoptotic process], in Lymphocytes (PMID 9443068)
- the compound inhibits the reaction [Clomipramine results in increased apoptotic process], in Lymphocytes (PMID 9443068)
- the compound inhibits the reaction [Cycloheximide results in increased apoptotic process], in Jurkat Cells (PMID 17724027)
- the compound inhibits the reaction [diallyl disulfide results in increased apoptotic process], in Intestine, Large, Cell Line, Tumor (PMID 19202565)
- the compound inhibits the reaction [Etoposide results in increased apoptotic process], in Jurkat Cells (PMID 17724027)
- the compound inhibits the reaction [FASL protein results in increased apoptotic process], in Jurkat Cells (PMID 17724027)
- the compound inhibits the reaction [FAS protein affects apoptotic process], in Cells, Cultured, Neutrophils (PMID 9166861)
- the compound inhibits the reaction [HIV Envelope Protein gp120 results in increased apoptotic process], in Cells, Cultured, Th1 Cells (PMID 9247148)
- the compound inhibits the reaction [Hydrogen Peroxide results in increased apoptotic process], in Cells, Cultured, Respiratory System, Epithelial Cells (PMID 17498692)
- the compound inhibits the reaction [Imipramine results in increased apoptotic process], in Lymphocytes (PMID 9443068)
- the compound inhibits the reaction [Levamisole results in increased apoptotic process], in Endothelial Cells, Cells, Cultured (PMID 11139434)
- the compound inhibits the reaction [N-methylisoindigotin results in increased apoptotic process], in Pancreas, Cell Line, Tumor (PMID 26887594)
- the compound inhibits the reaction [Omeprazole analog results in increased apoptotic process], in Neutrophils (PMID 18336733)
- the compound inhibits the reaction [Particulate Matter results in increased apoptotic process], in Neurons, Cell Line, Tumor (PMID 28153600)
- the compound inhibits the reaction [[Rosiglitazone co-treated with TNFSF10 protein] results in increased apoptotic process], in Kidney, Cell Line, Tumor (PMID 18164688)
- the compound inhibits the reaction [Rotenone results in increased apoptotic process], in HL-60 Cells (PMID 12496265)
- the compound inhibits the reaction [TNFSF10 protein results in increased apoptotic process], in HeLa Cells (PMID 11852102)
- the compound promotes the reaction [[Air Pollutants results in increased abundance of Particulate Matter] inhibits the reaction [Calcimycin results in increased apoptotic process]], in Bronchi, Epithelial Cells, Cell Line (PMID 26419736)
- the compound promotes the reaction [[TNFSF10 protein results in increased susceptibility to Apigenin] which results in increased apoptotic process], in Liver, Cell Line, Tumor (PMID 29247770)
- the compound results in increased apoptotic process, in Cell Line, Tumor, Ovary (PMID 10897038)
- the compound results in increased apoptotic process, in Jurkat Cells (PMID 12517793)
- [Methionine inhibits the reaction [Docosahexaenoic Acids results in increased transport of the compound]] which results in decreased apoptotic process, in Pancreas, Cell Line, Tumor (PMID 16201853)
- [Mimosine results in increased apoptotic process] which results in decreased abundance of the compound, in U937 Cells (PMID 18058236)
- [Phosphamidon results in increased apoptotic process] which results in decreased abundance of the compound, in Leukocytes, Mononuclear (PMID 20979154)
- the compound inhibits the reaction [Particulate Matter results in decreased C-5 methylation of cytosine], in Neural Stem Cells, Cell Line, Tumor (PMID 27624276)
- the compound inhibits the reaction [[Particulate Matter results in decreased C-5 methylation of cytosine] which results in decreased abundance of 5-Methylcytosine], in Neural Stem Cells, Cell Line, Tumor (PMID 27624276)
- the compound affects cell cycle, in Cell Line, Tumor, Ovary (PMID 10897038)
- the compound inhibits the reaction [diallyl disulfide results in decreased cell cycle], in Intestine, Large, Cell Line, Tumor (PMID 19202565)
- Acetaminophen promotes the reaction [[Staurosporine results in increased cell death] which results in decreased abundance of the compound], in Brain, Cell Line, Tumor (PMID 17245372)
- the compound inhibits the reaction [anandamide results in increased cell death], in Liver, Hepatic Stellate Cells, Cells, Cultured (PMID 15841466)
- the compound inhibits the reaction [Camptothecin promotes the reaction [FAS protein affects cell death]], in Cerebellum, Neuroglia, Cell Line, Tumor (PMID 19633536)
- the compound inhibits the reaction [Dopamine results in increased cell death], in Cells, Cultured, Melanocytes (PMID 17481858)
- the compound inhibits the reaction [erastin results in increased cell death], in Connective Tissue, Cell Line, Tumor (PMID 17568748)
- the compound inhibits the reaction [juglone results in increased cell death], in Thyroid Gland, Cell Line, Tumor (PMID 29992683)
- the compound inhibits the reaction [NBD peptide, mouse results in increased cell death], in T-Lymphocytes, Cell Line, Tumor (PMID 19258503)
- the compound inhibits the reaction [plumbagin results in increased cell death], in Breast, Cell Line, Tumor (PMID 31276663)
- [Staurosporine results in increased cell death] which results in decreased abundance of the compound, in Brain, Cell Line, Tumor (PMID 17245372)
- the compound inhibits the reaction [Cadmium Chloride results in decreased cell growth], in HCT116 Cells (PMID 28690196)
- the compound inhibits the reaction [erastin results in decreased cell growth], in Bone and Bones, Cell Line, Tumor (PMID 24439385)
- the compound inhibits the reaction [erastin results in decreased cell growth], in Connective Tissue, Cell Line, Tumor (PMID 17568748)
- Buthionine Sulfoximine promotes the reaction [the compound results in increased cell population proliferation], in Lung, Cell Line, Tumor (PMID 7962140, 8581064)
- the compound inhibits the reaction [O(2)-(2,4-dinitrophenyl) 1-((4-ethoxycarbonyl)piperazin-1-yl)diazen-1-ium-1,2-diolate results in decreased cell population proliferation], in Liver, Cell Line, Tumor (PMID 14566972)
- the compound promotes the reaction [[TNFSF10 protein results in increased susceptibility to Apigenin] which results in decreased cell population proliferation], in Liver, Cell Line, Tumor (PMID 29247770)
- the compound results in increased cell population proliferation, in Lung, Cell Line, Tumor (PMID 7962140, 8581064)
- [Phosphamidon results in decreased cell population proliferation] which results in decreased abundance of the compound, in Leukocytes, Mononuclear (PMID 20979154)
- [Cadmium Chloride results in decreased cell redox homeostasis] which results in decreased abundance of the compound, in Respiratory Mucosa (PMID 30572105)
- [Chalcone analog results in increased cell redox homeostasis] which results in increased abundance of the compound, in Bronchi, Epithelial Cells, Cell Line, Transformed (PMID 31299238)
- the compound inhibits the reaction [Hydrogen Peroxide results in decreased cell redox homeostasis], in Neural Stem Cells, Cell Line, Tumor (PMID 27624276)
- the compound inhibits the reaction [Particulate Matter results in decreased cell redox homeostasis], in Neural Stem Cells, Cell Line, Tumor (PMID 27624276)
- the compound inhibits the reaction [[Particulate Matter results in decreased cell redox homeostasis] which results in decreased abundance of Antioxidants], in Neural Stem Cells, Cell Line, Tumor (PMID 27624276)
- [sulforaphane results in increased cell redox homeostasis] which results in increased abundance of the compound, in Bronchi, Epithelial Cells, Cell Line, Transformed (PMID 31299238)
- [Tobacco Smoke Pollution results in decreased cell redox homeostasis] which results in decreased abundance of the compound, in Erythrocytes (PMID 30385265)
- the compound results in increased cellular aldehyde metabolic process, in Microsomes, Liver (PMID 32633501)
- [the compound results in increased cellular aldehyde metabolic process] promotes the reaction [malealdehyde analog binds to the compound], in Microsomes, Liver (PMID 32633501)
- [N(alpha)-acetyllysine results in increased cellular aldehyde metabolic process] promotes the reaction [malealdehyde analog binds to the compound], in Microsomes, Liver (PMID 32633501)
- the compound affects the reaction [[Glucose deficiency affects the susceptibility to NFE2L2 protein] which affects cellular metabolic process], in MCF-7 Cells (PMID 29649567)
- the compound inhibits the reaction [Ethanol results in decreased cellular metabolic process], in A549 Cells (PMID 35478211)

Compound: Glutathione (MeSH D005978)
